Relations of Homo sapiens 3-methoxytyramine in Recon X, through Pathway Commons
Pathway Commons derived these pairs by rule from the database's reactions. Any PMIDs belong to those reactions, and may not test the pair.

3-methoxytyramine is produced from (S)-N-Methylsalsolinol [PMID 8891913, 10556560]; S-adenosyl-L-methionine [PMID 1847521]; dopaminium(1+) [PMID 1847521, 7057187, 10581325, 18794526, 18953341, 20976142].
3-methoxytyramine is used to produce (4-hydroxy-3-methoxyphenyl)acetaldehyde [PMID 10867119]; (S)-N-Methylsalsolinol [PMID 8891913, 10556560]; ammonium [PMID 10867119]; hydrogen peroxide [PMID 4398930, 8515683, 10867119].
3-methoxytyramine reacts with acetaldehyde [PMID 8891913, 10556560].